Iso-C16:0 ACP (cpd17013) in ModelSEED biochemistry

formula C16H31OX, charge 0, mass 240.0

Formed in:
- ATP + fa6 + ACP <=> PPi + AMP + Iso-C16:0 ACP (rxn13652)
- 10 NADPH + 10 H+ + 5 Malonyl-acyl-carrierprotein- + Iso-C6:0 ACP <=> 5 H2O + 10 NADP + 5 CO2 + 5 ACP + Iso-C16:0 ACP (rxn13671, EC 2.3.1.41)
Consumed in:
- Glycerol-3-phosphate + 0.25 Octadecenoyl-ACP + 0.38 Hexadecenoyl-ACP + 0.02 Octadecanoyl-ACP + 0.13 Palmitoyl-ACP + 0.13 Iso-C17:0 ACP + 0.07 Iso-C13:0 ACP + 0.12 Iso-C14:0 ACP + 0.33 iso-C15:0 ACP + 0.15 Iso-C16:0 ACP + 0.03 heptadecanoyl-ACP (n-C17:0ACP) + 0.25 heptadecenoyl ACP (C17:1ACP) + 0.02 pentadecanoyl-ACP (n-C15:0ACP) + 0.12 pentadecenoyl-ACP (C15:1ACP) <=> 1,2-diacyl-sn-glycerol 3-phosphate + 2 ACP (rxn13736)